Reaction: H2O2 + 2 Ferrocytochrome c <-> 2 H2O + 2 Ferricytochrome c (SABIO-RK)
KEGG Reaction: R00017
MetaNetX Reaction: MNXR151654

Rhodobacter capsulatus: cytochrome-c peroxidase (EC 1.11.1.5).
  - Ferrocytochrome c + H2O2 => Ferricytochrome c + H2O; rate law Michaelis-Menten; recombinant; pH 7.5; concentration(Ferrocytochrome c) 3e-07 to 2e-05 M, concentration(unknown compound) 1.76e-09 M, Km(Ferrocytochrome c) 7.1e-07 M, concentration(H2O2) 0.0001 M, kcat 750 s^-1, kcat/Km(Ferrocytochrome c) 1.05e+09 M^-1 s^-1
  - H2O2 + Ferrocytochrome c => H2O + Ferricytochrome c; rate law Michaelis-Menten; recombinant; pH 7.5; concentration(unknown compound) 1.76e-09 M, concentration(H2O2) 0.0001 M, kcat/Km(Ferrocytochrome c) 2.3e+08 M^-1 s^-1, kcat 830 s^-1, concentration(Ferrocytochrome c) 3e-07 to 2e-05 M, Km(Ferrocytochrome c) 3.6e-06 M
Saccharomyces cerevisiae: cytochrome-c peroxidase (EC 1.11.1.5).
  - H2O2 + Ferrocytochrome c => H2O + Ferricytochrome c; rate law Michaelis-Menten; pH 5.5, 25 °C; kcat/Km(H2O2) 2.184e+08 M^-1 s^-1, concentration(Ferrocytochrome c) 4e-05 M, Km(H2O2) 6.7e-06 M, kcat 1463 s^-1, concentration(unknown compound) 7e-11 to 1e-09 M
Saccharomyces cerevisiae: cytochrome-c peroxidase (EC 1.11.1.5), CCP1 (P00431). Source: Role of the Proximal Ligand in Peroxidase Catalysis. Crystallographic, Kinetic, and Spectral Studies of Cytochrome c Peroxidase Proximal Ligand Mutants (PMID 8051115).
  - Ferrocytochrome c + H2O2 => Ferricytochrome c + H2O
  - Ferrocytochrome c + H2O2 => H2O + Ferricytochrome c
  - H2O2 + Ferrocytochrome c => Ferricytochrome c + H2O
  values for wildtype, pH 5.5, 25.0 °C: Km(H2O2) 6.7e-06 M, kcat(H2O2) 1463 s^-1, kcat/Km(H2O2) 2.184e+08 M^-1 s^-1
  values for mutant His175Gln, pH 5.5, 25.0 °C: Km(H2O2) 6.36e-05 M, kcat(H2O2) 1673 s^-1, kcat/Km(H2O2) 2.63e+07 M^-1 s^-1
  values for mutant His175Glu, pH 5.5, 25.0 °C: Km(H2O2) 0.0002403 M, kcat(H2O2) 1.117e+04 s^-1, kcat/Km(H2O2) 4.65e+07 M^-1 s^-1
  values for mutant His175Cys, pH 5.5, 25.0 °C: Km(H2O2) 5.39e-05 M, kcat(H2O2) 96 s^-1, kcat/Km(H2O2) 1.8e+06 M^-1 s^-1
  values for mutant His175Gln/Trp191Phe, pH 5.5, 25.0 °C: Km(H2O2) 2.32e-05 M, kcat(H2O2) 283 s^-1, kcat/Km(H2O2) 1.93e+07 M^-1 s^-1